# 3-phenylpropionate/cinnamic acid dioxygenase
Organism: Escherichia coli K-12
Complex Portal accession: CPX-5161

Protects against the toxic effect of dioxygenases by converting 3-phenylpropionic acid into 3-phenylpropionate-dihydrodiol and cinnamic acid into cinnamic acid-dihydrodiol.

Gene Ontology: 3-phenylpropionate dioxygenase activity (GO:0008695); 3-phenylpropionate catabolic process (GO:0019380); 3-phenylpropionate dioxygenase complex (GO:0009334); ferredoxin-NAD+ reductase activity (GO:0008860)

Components:
- iron cation (CHEBI:24875), 1 copy
- Fe2S2 iron-sulfur cluster (CHEBI:49601), 1 copy
- FAD(3-) (CHEBI:57692), 1 copy
- hcaE (3-phenylpropionate/cinnamic acid dioxygenase subunit alpha, UniProt P0ABR5), 1 copy
- hcaC (3-phenylpropionate/cinnamic acid dioxygenase ferredoxin subunit, UniProt P0ABW0)
- hcaD (3-phenylpropionate/cinnamic acid dioxygenase ferredoxin--NAD(+) reductase component, UniProt P77650)
- hcaF (3-phenylpropionate/cinnamic acid dioxygenase subunit beta, UniProt Q47140)

EC: 1.14.12.19, 1.18.1.3
Rhea reactions: RHEA:20357, RHEA:25058, RHEA:16521
Evidence: biological system reconstruction evidence based on inference from background scientific knowledge used in manual assertion (ECO:0005547)
References: PMID 15808934